Type: complex
Organism: Homo sapiens

Targets:
[this complex] up-regulates Protein_methylation (phenotype) (indirect). PMID 31328227

Regulator: METTL5-TRM112 methyltransferase complex
Identifier: SIGNOR-C658
Members: TRMT112, METTL5